Candidate Homo sapiens genes, from OCR of the figure and alias matching: IRS1, PTEN, PDK1, PDK2, MDM2, TSC2, TSC1, RHEB, MAPKAP1, RICTOR, MTOR, MLST8

Caption: AKT/MTOR pathway. IRS1 = insulin receptor substrate 1, PI3K = phosphoinositide 3-kinase, PIP3 = Phosphatidylinositol (3,4,5)-trisphosphate (PtdIns(3,4,5)P3), PTEN = phosphatase and tensin homolog, PDK1 = 3-phosphoinositide-dependent kinase-1, PDK2 = 3-phosphoinositide-dependent kinase-2, AKT = another kinase of transcription, GSK3 = glycogen synthase kinase 3, CyclinD1 = regulates transition from G1 to S phase, MDM2 = murine double minute oncogene 2, p53 = tumor protein 53, TSC2 = tuberous sclerosis complex 2, TSC1 = tuberous sclerosis complex 1, RHEB = Ras homolog enriched in brain, MTOR = mammalian target of rapamycin, MTORC1 = mammalian target of rapamycin complex 1, MTORC2 = mammalian target of rapamycin complex 2, RAPTOR = regulatory associated protein of MTOR, RICTOR = RAPTOR independent companion of MTOR, MLST8 = MTOR associated protein, LST8 homolog (S. cerevisiae), MAPKAP1 = mitogen-activated-protein-kinase-associated protein 1, EIF4EBP1 = eukaryotic translation initiation factor 4E binding protein 1, 4E = eukaryotic translation initiation factor 4E, S6K= p70-ribosomal protein S6 kinase, S6 = ribosomal protein S6.
Paper: Teasing out the best molecular marker in the AKT/MTOR pathway in HNSCC patients. Cheryl Clark, et al. Laryngoscope. ;120(6):1159-1165. PMC2997737, Figure 1
Pathway figure: AKT/MTOR pathway
